MtlR regulon
Bacillus halodurans C-125, RegPrecise 3

Biological process: Mannitol utilization
Effector: MtlA, mannitol-specific enzyme IICB PTS component; HPr, phosphocarrier protein
Regulator family: BglG
Regulator locus tag: BH3853
Regulog: MtlR - Bacillales
Regulator type: Transcription factor
Regulation mode: activator
Size: 4 genes in 1 operons
Method: comparative genomics reconstruction; positions are relative to the first gene's start codon

Regulated operons:
- mtlA-mtlR-mtlF-mtlD. Site: TTGTCACC-(6)-AATGACGA at -90 (score 7.9). Genes: mtlA (BH3854): PTS system, mannitol-specific IIC component (EC 2.7.1.69) / PTS system, mannitol-specific IIB component (EC 2.7.1.69); mtlR (BH3853): Transcriptional activator of mannitol metabolism, BglG family; mtlF (BH3852): PTS system, mannitol-specific IIA component (EC 2.7.1.69); mtlD (BH3851): Mannitol-1-phosphate 5-dehydrogenase (EC 1.1.1.17).
